Model of a bifurcated arachidonic acid pathway  regulating a transition from cell spreading to cell migration
Modulation of Cell-Substrate Adhesion by Arachidonic  Acid: Lipoxygenase Regulates Cell Spreading and ERK1/2-inducible  Cyclooxygenase Regulates Cell Migration in NIH-3T3 Fibroblasts. Rebecca A. Stockton, et al. Mol Biol Cell. 2001 Jul;12(7):1937-1956. PMC55641, F11

Model of a bifurcated arachidonic acid pathway regulating a transition from cell spreading to cell migration. NIH-3T3 cell spreading on fibronectin is by means of α5β1-integrin receptors in the plasma membrane initially binding extracellular matrix fibronectin. The signaling pathway begins with integrin receptor clustering during cell-ECM attachment, which stimulates rapid cPLA2 activation and an immediate transient AA release oxidized by 5-lipoxygenase, generating leukotrienes to signal cell spreading. ERK1/2 is also rapidly activated during the cell attachment phase, and modulates cPLA2 activity to enhance a later sustained AA release, as well as inducing the immediate expression of COX-2 protein. Up-regulation of COX-2 increases total prostaglandin production over that contributed by constitutive COX-1, to stimulate a postspreading transition to migration.

Candidate Homo sapiens genes, from OCR of the figure and alias matching: KAT5, MAPK1, MAPK3
